2-Methylacetoacetyl-CoA
KEGG compound C03344
Also called: 2-Methyl-3-acetoacetyl-CoA

Properties
  Formula: C26H42N7O18P3S
  Exact mass: 865.1520
  Mol weight: 865.64

Reactions
  Propanoyl-CoA + Acetyl-CoA <=> CoA + 2-Methylacetoacetyl-CoA (R00927, EC 2.3.1.16, 2.3.1.9)
  (2S,3S)-3-Hydroxy-2-methylbutanoyl-CoA + NAD+ <=> 2-Methylacetoacetyl-CoA + NADH + H+ (R04203, EC 1.1.1.178, 1.1.1.35)

Pathways
  Valine, leucine and isoleucine degradation (map00280)
  Metabolic pathways (map01100)
  Biosynthesis of secondary metabolites (map01110)

Classification
  Lipids > FA  Fatty acyls > FA07 Fatty esters > FA0705 Fatty acyl CoAs

Cross-references
  PubChem: 6187
  LIPIDMAPS: LMFA07050189
  NIKKAJI: J2.741.588A
